Type: complex
Organism: Homo sapiens

Targets:
1. [this complex] up-regulates Phospholipid_translocation (phenotype) (indirect). PMID 30509129

Regulator: ATP11C-CDC50A P4-ATPase complex
Identifier: SIGNOR-C682
Members: ATP11C, TMEM30A